A KEGG ortholog group

Pathways:
Cytokine-cytokine receptor interaction (map04060)
JAK-STAT signaling pathway (map04630)
Th17 cell differentiation (map04659)
Inflammatory bowel disease (map05321)

Functional classification:
KEGG Orthology (KO) > Brite Hierarchies > Protein families: signaling and cellular processes > Cytokines and neuropeptides
Cytokines and neuropeptides > Cytokines > Interleukins

The ortholog described above: interleukin 22
KEGG ortholog K05445
Symbol: IL22, IL-TIF

Genes in model organisms:
Homo sapiens (human): IL22
Mus musculus (house mouse): Il22b, Il22
Rattus norvegicus (rat): Il22
Danio rerio (zebrafish): il22

Cross-references:
GO: 0045518

References:
Dumoutier L et al. IL-TIF/IL-22: genomic organization and mapping of the human and mouse genes. Genes Immun 1:488-94 (2000) doi:10.1038/sj.gene.6363716
